MNXR155592: Diacylglycerol kinase(20:5(5Z,8Z,11Z,14Z,17Z)/22:6(4Z,7Z,10Z,13Z,16Z,19Z))

Reaction: 1,2-Diacyl-sn-glycerol(20:5(5Z,8Z,11Z,14Z,17Z)/22:6(4Z,7Z,10Z,13Z,16Z,19Z)) + ATP = 1-5,8,11,14,17-eicosapentaenoyl-2-4,7,10,13,16,19-docosahexaenoyl-sn-glycerol-3-phosphate + ADP
Not balanced or not checked.

The same reaction in each source database:
- BiGG DAGK_EPA_DHA_c (Diacylglycerol kinase(20:5(5Z,8Z,11Z,14Z,17Z)/22:6(4Z,7Z,10Z,13Z,16Z,19Z))): ADP C10H12N5O10P2 + H+ + 1-5,8,11,14,17-eicosapentaenoyl-2-4,7,10,13,16,19-docosahexaenoyl-sn-glycerol-3-phosphate = ATP C10H12N5O13P3 + 1,2-Diacyl-sn-glycerol(20:5(5Z,8Z,11Z,14Z,17Z)/22:6(4Z,7Z,10Z,13Z,16Z,19Z))
